N-acyl-15-methylhexadecasphing-4-enine-1-phosphate (cpd40279) in ModelSEED biochemistry

formula C18H33NO6PR, charge -2; SMILES *C(=O)N[C@@H](COP(=O)([O-])[O-])[C@H](O)/C=C/CCCCCCCCCC(C)C

Synonyms: N-acyl-15-methylhexadecasphingosine-1-phosphate(2-)

ChEBI 71156

Formed in:
- ATP + N-acyl-15-methylhexadecasphing-4-enine <=> ADP + H+ + N-acyl-15-methylhexadecasphing-4-enine-1-phosphate (rxn50311)
Consumed in:
- H2O + N-acyl-15-methylhexadecasphing-4-enine-1-phosphate <=> Phosphate + N-acyl-15-methylhexadecasphing-4-enine (rxn50323)